Pathway: acetyl-CoA biosynthesis
Organism: Shewanella sp. (strain MR-4)

Class: Metabolic intermediate biosynthesis

Sub-pathway: acetyl-CoA from acetate
Step 1 of 2: Acetate kinase, gene ackA (Shewmr4_1491), UniProt Q0HK48, EC 2.7.2.1
  acetate + ATP = acetyl phosphate + ADP [RHEA:11352]
  Cofactors: Mg(2+), Mn(2+)
  Location: Cytoplasm
  Evidence for the pathway: by sequence model
